Regulator: PF-2545920
Type: chemical
Organism: Homo sapiens
Identifier: CID:11581936

Targets:
PF-2545920 (chemical) down-regulates PDE10A by chemical inhibition. Other